# Propylene carbonate (NF)
KEGG drug D05633

Properties:
  Formula: C4H6O3
  Exact mass: 102.0317
  Mol weight: 102.09

Efficacy:
  Pharmaceutic aid (gelation)

Cross-references:
  CAS: 108-32-7
  PubChem: 47207295
  ChEBI: 231185
  LigandBox: D05633
  J-GLOBAL: J5.073C
